Organism: Ralstonia pickettii (strain 12J)

Sub-pathway: acetoacetate and fumarate from L-phenylalanine
Step 4 of 6: Homogentisate 1,2-dioxygenase, gene hmgA (Rpic_4534), UniProt B2UJ73, EC 1.13.11.5
  homogentisate + O2 = 4-maleylacetoacetate + H(+) [RHEA:15449]
  Cofactors: Fe cation
  Evidence for the pathway: by sequence model

Pathway: L-phenylalanine degradation (amino-acid degradation) in Ralstonia pickettii (strain 12J).
